BMAL1 (aryl hydrocarbon receptor nuclear translocator-like)
Signalling relations curated in SPIKE. Organism: Homo sapiens.

Member of: CLOCK/ARNTL (complex); NPAS2-ARNTL (complex); ARNTL (family)
Upstream: RORA activates (+) BMAL1 by transcription regulation [Liu 2008, PMID 18454201]
Upstream: RORB activates (+) BMAL1 by transcription regulation [Liu 2008, PMID 18454201]
Upstream: RORC activates (+) BMAL1 by transcription regulation [Liu 2008, PMID 18454201]
Upstream: NR1D1 inhibits (-) BMAL1 by transcription regulation [Asher 2008, PMID 18662546] [Schmutz 2010, PMID 20159955]
Upstream: NR1D2 inhibits (-) BMAL1 by transcription regulation [Asher 2008, PMID 18662546]
Upstream: PER2 activates (+) BMAL1 by transcription regulation [Schmutz 2010, PMID 20159955]
Downstream: BMAL1 activates (+) CRY2 by transcription regulation [Yang 2008, PMID 19106159]
Downstream: BMAL1 activates (+) CRY1 by transcription regulation [Yang 2008, PMID 19106159]
Interacts with: AHR [PMID 9079689]; NPAS4 [PMID 14701734]; RARA [PMID 11439184]; HIF1A [PMID 9576906]; UBC [PMID 18644859]; RXRA [PMID 11439184]; SUMO2 [PMID 18644859]; SUMO3 [PMID 18644859]; HSP90AA1 [PMID 9079689]; CLOCK (Y2H) [PMID 9989497, 11018023, 14701734]; CSNK1E [PMID 11875063]; CRY1 [PMID 10531061]; KAT2B [PMID 14645221]; EPAS1 (Y2H) [PMID 9576906, 11018023]; EP300 [PMID 14645221]